Glutamate receptor, ionotropic kainate 1 (gene GRIK1, UniProt P39086, HMDBP01811, locus 21q22.11); also called EAA3, Excitatory amino acid receptor 3, GluR-5, GluR5, Glutamate receptor 5

Organism: Homo sapiens
Type: enzyme
Location: Cell membrane; Multi-pass membrane protein; Multi-pass membrane protein; Cell junction; synapse; postsynaptic cell membrane
General function: Involved in ionotropic glutamate receptor activity
Specific function: Ionotropic glutamate receptor. L-glutamate acts as an excitatory neurotransmitter at many synapses in the central nervous system. Binding of the excitatory neurotransmitter L- glutamate induces a conformation change, leading to the opening of the cation channel, and thereby converts the chemical signal to an electrical impulse. The receptor then desensitizes rapidly and enters a transient inactive state, characterized by the presence of bound agonist. May be involved in the transmission of light information from the retina to the hypothalamus
Domains: ANF_receptor (PF01094), Lig_chan (PF00060), Lig_chan-Glu_bd (PF10613)

Associated metabolites:
Topiramate; L-Glutamic acid (PMID 17139284, 17016423, 9254673, 13129570, 10513575)

Gene Ontology:
Component: membrane; cell part
Function: substrate-specific transmembrane transporter activity; transmembrane transporter activity; ion transmembrane transporter activity; ion channel activity; ligand-gated ion channel activity; extracellular ligand-gated ion channel activity; excitatory extracellular ligand-gated ion channel activity; extracellular-glutamate-gated ion channel activity; glutamate receptor activity; ionotropic glutamate receptor activity; signal transducer activity; molecular transducer activity; transmembrane receptor activity; transporter activity; receptor activity
Process: ion transport; transport; establishment of localization

References:
PMID 8260617, PMID 8589992, PMID 7696618, PMID 11702055